# NCK2
Type: protein
Organism: Homo sapiens
Identifier: O43639
Protein name: Cytoplasmic protein NCK2

Curated causal relations that act on it:
EGFR (Epidermal growth factor receptor) up-regulates NCK2 by binding.
  Evidence (PMID 10026169; Homo sapiens): Growth factor binding to receptor protein tyrosine kinases (r-ptks)1 induces their dimerization and trans-phosphorylation, creating docking sites for proteins containing sh2 and ptb protein interaction domains. Nck binds to the pdgf and egfr receptors (figure 3c).

NTRK2 (BDNF/NT-3 growth factors receptor) up-regulates NCK2 by binding.
  Evidence (PMID 12074588; Homo sapiens): We identified the nck2 adaptor protein as a novel interaction partner of the active form of trkb. Additionally, we identified three tyrosines in icd-trkb (y694, y695, and y771) that are crucial for this interaction.

PDGFRB (Platelet-derived growth factor receptor beta) up-regulates NCK2 by binding.
  Evidence (PMID 10026169; Homo sapiens): The sh2 domains of grb2, nck, and grb4 all precipitated activated pdgf receptor with similar efficiency.